Ligand: KU-0060648
Type: synthetic organic

Targets:
phosphatidylinositol-4,5-bisphosphate 3-kinase catalytic subunit alpha [PIK3CA] (inhibitor, inhibition; pIC50 8.4; human; PMID 23855836)
phosphatidylinositol-4,5-bisphosphate 3-kinase catalytic subunit beta [PIK3CB] (inhibitor, inhibition; pIC50 9.3; human; PMID 23855836)
phosphatidylinositol-4,5-bisphosphate 3-kinase catalytic subunit delta [PIK3CD] (inhibitor, inhibition; pIC50 10.0; human; PMID 23855836)
phosphatidylinositol-4,5-bisphosphate 3-kinase catalytic subunit gamma [PIK3CG] (inhibitor, inhibition; pIC50 6.2; human; PMID 23855836)
protein kinase, DNA-activated, catalytic subunit [PRKDC] (inhibitor, inhibition; pIC50 8.3; human; PMID 23855836)